Ortholog: galactosamine PTS system EIID component
KEGG ortholog K10986
Symbol: agaD

## Reactions catalysed
D-Galactosamine + Protein N(pi)-phospho-L-histidine <=> D-Galactosamine 6-phosphate + Protein histidine (R08367)

## Pathways
Galactose metabolism (map00052)
Amino sugar and nucleotide sugar metabolism (map00520)
Metabolic pathways (map01100)
Phosphotransferase system (PTS) (map02060)

## Functional classification
KEGG Orthology (KO) > Brite Hierarchies > Protein families: signaling and cellular processes > Transporters
Transporters > Phosphotransferase system (PTS) > Enzyme II > Galactosamine-specific II component

## Genes in model organisms
Escherichia coli K-12 MG1655: agaD

## Cross-references
COG: COG3716
GO: 0008982
TC: 4.A.6.1.5

## References
Reizer J et al. Novel phosphotransferase genes revealed by bacterial genome sequencing: a gene cluster encoding a putative N-acetylgalactosamine metabolic pathway in Escherichia coli. Microbiology 142 ( Pt 2):231-50 (1996) PMID:8932697
Brinkkotter A et al. Pathways for the utilization of N-acetyl-galactosamine and galactosamine in Escherichia coli. Mol Microbiol 37:125-35 (2000) doi:10.1046/j.1365-2958.2000.01969.x
